MNXR175711: N-methylproline demethylase

Reaction: L-proline (MNXM114) + Methylated-methyl-acceptors (MNXM730257) = N-methyl-L-proline (MNXM12285) + a demethylated methyl acceptor (MNXM96057)
Not balanced or not checked.
Compounds:
- L-proline (MNXM114; chebi:60039), C5H9NO2, charge 0, SMILES O=C([O-])[C@@H]1CCC[NH2+]1
- Methylated-methyl-acceptors (MNXM730257; seedM:cpd27518), CH3*, charge 0, SMILES [*]C([H])([H])[H]
- N-methyl-L-proline (MNXM12285; chebi:133743), C6H11NO2, charge 0, SMILES C[NH+]1CCC[C@H]1C(=O)[O-]
- a demethylated methyl acceptor (MNXM96057; metacycM:Demethylated-methyl-acceptors), H4*, charge 0, SMILES [H][*]([H])([H])[H]

The same reaction in each source database:
- ModelSEED rxn20731 (N-methylproline demethylase; R502-RXN.c): monomethyl proline + Demethylated-methyl-acceptors = L-Proline + Methylated-methyl-acceptors
